4-Oxocyclohex-2,5-dienecarboxylate <=> 4-Hydroxybenzoate
KEGG reaction R13326

## Equation
4-Oxocyclohex-2,5-dienecarboxylate <=> 4-Hydroxybenzoate

## Compounds
4-Hydroxybenzoate (C00156, C7H6O3)
4-Oxocyclohex-2,5-dienecarboxylate (C22920, C7H6O3)

## Pathways
Benzoate degradation (map00362)
Microbial metabolism in diverse environments (map01120)

## Comment
spontaneous

## References
Yamamoto T et al. Identification and characterization of a chc gene cluster responsible for the aromatization pathway of cyclohexanecarboxylate degradation in Sinomonas cyclohexanicum ATCC 51369. J Biosci Bioeng 132:621-629 (2021) PMID:34583900
